Curated chemical-gene interactions, Comparative Toxicogenomics Database
Organism: Mus musculus

The compound results in increased phosphorylation of protein:
- Pxn (PMID 26621445)

The compound results in increased activity of protein:
- Tyk2 (PMID 26621445)

Interactions in context:
- Resveratrol inhibits the reaction [the compound results in increased phosphorylation of PXN protein] (PMID 26621445)

Compound: dinitrophenyl-human serum albumin conjugate (MeSH C058064)
